Regulon: Fur regulon
Organism: Bacillus subtilis subsp. subtilis str. 168
Source: CollecTF
Regulator gene: P54574, transcriptional regulator for iron transport and metabolism

Repressed targets (21):
- ffoR (BSU03270), Fur-regulated NADPH:ferredoxin oxidoreductase: site TGATATTCATTCTCA at NC_000964.3:352803-352817, 2D PAGE, Beta-gal reporter assay, EMSA, Visual sequence inspection, PMID 16672620
- feuA (BSU01630), ferri-bacillibactin-binding lipoprotein: site TGATAATAGTTATCA at NC_000964.3:183345-183359, Beta-gal reporter assay, DNAse footprinting, PMID 14563870; site ATTGATAATAGTTATCAAT at NC_000964.3:183343-183361, DNA-array expression analysis, DNAse footprinting, EMSA, PMID 12354229
- pfeT (BSU13850), Fe(II) efflux transporter possibly involved in copper(II) uptake: site TGATAATTATTATCA at NC_000964.3:1451192-1451206, Beta-gal reporter assay, DNAse footprinting, PMID 14563870; site TGAAGATGATTTACG at NC_000964.3:1451330-1451344, Beta-gal reporter assay, DNAse footprinting, PMID 14563870
- dhbA (BSU32000), 2,3-dihydro-2,3-dihydroxybenzoate dehydrogenase: site AATGATAATCATTATCAAT at NC_000964.3:3292377-3292395, Beta-gal reporter assay, DNA-array expression analysis, DNAse footprinting, EMSA, PMID 12354229; site GATAATGATAATCATTATC at NC_000964.3:3292380-3292398, EMSA, In-vitro transcription, PMID 10400588
- frxB (BSU39610), desferrioxamine-and ferrichrome-binding transporter lipoprotein (shuttle system): site ATTGATAATGATAATCATT at NC_000964.3:4067128-4067146, Beta-gal reporter assay, DNA-array expression analysis, DNAse footprinting, EMSA, PMID 12354229
- fbpB (BSU04530), regulator of iron homeostasis: site AATGATTATCAATATCGTT at NC_000964.3:506641-506659, Beta-gal reporter assay, DNA-array expression analysis, DNAse footprinting, EMSA, PMID 12354229
- yhfO (BSU10310), putative N-acetyltransferase: site GGTGATAATGATTCTCATT at NC_000964.3:1107651-1107669, Beta-gal reporter assay, DNA-array expression analysis, DNAse footprinting, EMSA, PMID 12354229
- pbtN (BSU03800), petrobactin iron-siderophore ABC transporter (permease): site AATGATAATGATAATCAAT at NC_000964.3:432274-432292, Beta-gal reporter assay, DNA-array expression analysis, DNAse footprinting, EMSA, PMID 12354229
- feuV (BSU32940), iron(III)-siderophore transporter (ATP binding component): site ATTGAAAATGATTTTCAAA at NC_000964.3:3380092-3380110, Beta-gal reporter assay, DNA-array expression analysis, DNAse footprinting, EMSA, PMID 12354229; site TATCGGAATCATTTGCATT at NC_000964.3:3380021-3380039, Beta-gal reporter assay, DNA-array expression analysis, DNAse footprinting, EMSA, PMID 12354229
- fldN (BSU14150), short-chain flavodoxin (acts in lipid desaturation): site AATGAAAATCATTATCATT at NC_000964.3:1486967-1486985, DNA-array expression analysis, DNAse footprinting, EMSA, PMID 12354229; site ATTGAAAATCATTATCAAC at NC_000964.3:1487004-1487022, DNA-array expression analysis, DNAse footprinting, EMSA, PMID 12354229
Operon BSU01630 to BSU01600
  - feuB (BSU01620), ferri-bacillibactin permease
  - feuC (BSU01610), iron-uptake protein
  - eesA (BSU01600), iron-chelator (enterobactin family) esterase
- sxzY (BSU08440), xenosiderophore schizokinen (dihydroxamate) transporter binding lipoprotein: site AATGATAATGAATTTCAAT at NC_000964.3:920359-920377, DNA-array expression analysis, DNAse footprinting, EMSA, PMID 12354229
- btr (BSU01640), transcriptional activator (AraC/XylS family) of synthesis and uptake of the siderophore bacillibactin: site ATTGAAAATGATTATCAAT at NC_000964.3:185032-185050, DNA-array expression analysis, DNAse footprinting, EMSA, PMID 12354229
- fhuD (BSU33320), ferrichrome ABC transporter (ferrichrome-binding lipoprotein): site AAAGAGAATCATTATCATC at NC_000964.3:3418423-3418441, DNA-array expression analysis, DNAse footprinting, EMSA, PMID 12354229
- ywjA (BSU37230), putative ABC lipid transporter (ATP-binding protein): site ATTGAGAAATATTATCAGT at NC_000964.3:3821507-3821525, DNA-array expression analysis, DNAse footprinting, EMSA, PMID 12354229
- cidR (BSU38310), transcriptional regulator (LysR family, cidAB expression): site AATGATAATCATTTTCAAT at NC_000964.3:3930566-3930584, DNA-array expression analysis, DNAse footprinting, EMSA, PMID 12354229
- fecC (BSU07520), iron-dicitrate ABC transporter (binding lipoprotein): site TGTGATAATGATTCTCATT at NC_000964.3:826762-826780, DNA-array expression analysis, DNAse footprinting, EMSA, PMID 12354229
- sufLB (BSU07850), general stress protein 18; deglycase: site GATTAGGCTAAGTATCATA at NC_000964.3:859422-859440, DNA-array expression analysis, DNAse footprinting, EMSA, PMID 12354229
- yfhC (BSU08480), putative oxidoreductase (nitroreductase family): site AATGATAATCATTTTCAAT at NC_000964.3:923547-923565, DNA-array expression analysis, DNAse footprinting, EMSA, PMID 12354229
